A compound

## Properties
Formula: C5H7N3O
Exact mass: 125.0589
Mol weight: 125.13

## Reactions
this compound + H2O <=> Thymine + Ammonia (R01411, EC 3.5.4.1)

## Pathways
Pyrimidine metabolism (map00240)
Metabolic pathways (map01100)

This compound is 5-Methylcytosine.
KEGG compound C02376

## Cross-references
CAS: 554-01-8
PubChem: 5418
PDB-CCD: 17E[PDBj]
NIKKAJI: J9.416A
